SPRY3 (sprouty homolog 3 (Drosophila))
Signalling relations curated in SPIKE. Organism: Homo sapiens.

- Member of: SPRYs (family)